streptothricin D (cpd23551) in ModelSEED biochemistry

formula C31H63N12O10, charge 5, mass 758.0; SMILES NC(=O)O[C@@H]1[C@@H](O)[C@@H](NC(=O)CC([NH3+])CCCNC(=O)CC([NH3+])CCCNC(=O)CC([NH3+])CCC[NH3+])[C@H](NC2=[NH+]C3C(O)CNC(=O)C3N2)O[C@@H]1CO; InChIKey WUJTXMVGXDQPNN-MCIZGYCYSA-S

MetaCyc CPD-12720

Formed in:
- H2O [inside] + ATP [inside] + streptothricin D [inside] => ADP [inside] + Phosphate [inside] + H+ [inside] + streptothricin D [outside] (rxn18712, EC 3.6.3.44)
- streptothricin D acid => H2O + streptothricin D (rxn22106, EC 3.5.2.-)